Reaction: 1,2,3-Trihydroxybenzene + t-Butylhydroperoxide <-> H2O + t-Butanol + 3-Hydroxy-1,2-benzoquinone (SABIO-RK)
MetaNetX Reaction: MNXR172929

Mycobacterium smegmatis: catalase-peroxidase (EC 1.11.1.21).
  1,2,3-Trihydroxybenzene + t-Butylhydroperoxide => 3-Hydroxy-1,2-benzoquinone + H2O + t-Butanol; rate law Ping Pong; pH 7, 25 °C; Km(1,2,3-Trihydroxybenzene) 0.00031 ± 3e-05 M, concentration(t-Butylhydroperoxide) 0.023 M, Vmax/Km(1,2,3-Trihydroxybenzene) 1.4e+04 ± 1000 M^-1 s^-1, Vmax 4.3 ± 0.4 s^-1